Phenelzine
Rattus norvegicus, Comparative Toxicogenomics Database, MeSH D010624

Phenelzine results in increased expression of mRNA:
- Cga (PMID 20148560)
- Th (PMID 1351783)

Phenelzine results in decreased expression of mRNA:
- Crh (PMID 1351783)
- Plcb1 (PMID 12527476)

Phenelzine results in decreased expression of protein:
- Plcb1 (PMID 12527476)

Interactions in context:
- Phenelzine inhibits the reaction [Triiodothyronine results in decreased expression of CGA mRNA] (PMID 20148560)
- Triiodothyronine inhibits the reaction [Phenelzine results in increased expression of CGA mRNA] (PMID 20148560)

Effects on cell and tissue processes:
- Phenelzine inhibits the reaction [1-Methyl-4-phenylpyridinium results in decreased cell death], in PC12 Cells (PMID 14649725)
- Phenelzine inhibits the reaction [Hydrogen Peroxide results in increased cell death], in PC12 Cells (PMID 14649725)
- Phenelzine results in decreased histone H3-K4 demethylation, in Pituitary Gland, Cell Line (PMID 20148560)
- Phenelzine inhibits the reaction [1-Methyl-4-phenylpyridinium results in decreased regulation of mitochondrial membrane potential], in PC12 Cells (PMID 14649725)
- Phenelzine inhibits the reaction [1-Methyl-4-phenylpyridinium results in increased response to oxidative stress], in PC12 Cells (PMID 14649725)
